EC 3.1.22.2: Aspergillus deoxyribonuclease K1

Reaction catalysed:
- Endonucleolytic cleavage to nucleoside 3'-phosphates and 3'-phosphooligonucleotide end-products
Other names: Aspergillus DNase K1
Comments:
- Preference for single-stranded DNA.
Class: Hydrolases (EC 3.-.-.-) > Acting on ester bonds (EC 3.1.-.-) > Endodeoxyribonucleases producing other than 5'-phosphomonoesters (EC 3.1.22.-)
